Phosphatidylethanolamine biosynthesis in Coxiella burnetii (strain RSA 493 / Nine Mile phase I)

Class: Phospholipid metabolism

Sub-pathway: phosphatidylethanolamine from CDP-diacylglycerol
Step 2 of 2: Phosphatidylserine decarboxylase proenzyme, gene psd (CBU_1826), UniProt Q83AQ4, EC 4.1.1.65
  a 1,2-diacyl-sn-glycero-3-phospho-L-serine + H(+) = a 1,2-diacyl-sn-glycero-3-phosphoethanolamine + CO2 [RHEA:20828]
  Cofactors: pyruvate
  Location: Cell membrane; Peripheral membrane protein
  Function: Catalyzes the formation of phosphatidylethanolamine (PtdEtn) from phosphatidylserine (PtdSer).
  Evidence for the pathway: by sequence model
